Reaction: H2O + 2-Aminobenzoyl-KLRHSKQ-N-(2,4-dinitrophenyl)ethylenediamine <-> HSKQ-N-(2,4-dinitrophenyl)ethylenediamine + 2-Aminobenzoyl-KLR (SABIO-RK)

Homo sapiens: Serine endopeptidases (EC 3.4.21), KLK6 (Q92876). Source: Substrate specificity of human kallikrein 6: salt and glycosaminoglycan activation effects (PMID 16321973).
  - 2-Aminobenzoyl-KLRHSKQ-N-(2,4-dinitrophenyl)ethylenediamine + H2O => 2-Aminobenzoyl-KLR + HSKQ-N-(2,4-dinitrophenyl)ethylenediamine; recombinant; pH 7.5, 37 °C; kcat 4.5 s^-1, Km(2-Aminobenzoyl-KLRHSKQ-N-(2,4-dinitrophenyl)ethylenediamine) 1e-06 M, concentration(2-Aminobenzoyl-KLRHSKQ-N-(2,4-dinitrophenyl)ethylenediamine) 1e-07 to 1e-05 M, concentration(unknown compound) 7.5e-09 to 1.5e-08 M, kcat/Km(2-Aminobenzoyl-KLRHSKQ-N-(2,4-dinitrophenyl)ethylenediamine) 4.5e+06 M^-1 s^-1
  - 2-Aminobenzoyl-KLRHSKQ-N-(2,4-dinitrophenyl)ethylenediamine + H2O => 2-Aminobenzoyl-KLR + HSKQ-N-(2,4-dinitrophenyl)ethylenediamine; recombinant; pH 9, 37 °C; kcat 0.4 s^-1, kcat/Km(2-Aminobenzoyl-KLRHSKQ-N-(2,4-dinitrophenyl)ethylenediamine) 2.35e+05 M^-1 s^-1, concentration(2-Aminobenzoyl-KLRHSKQ-N-(2,4-dinitrophenyl)ethylenediamine) 1e-07 to 1e-05 M, concentration(unknown compound) 7.5e-09 to 1.5e-08 M, Km(2-Aminobenzoyl-KLRHSKQ-N-(2,4-dinitrophenyl)ethylenediamine) 1.7e-06 M